# Channel complex TRPM6-TRPM7

Organism: Homo sapiens

## Subunits
Transient receptor potential cation channel subfamily M member 6 (TRPM6, UniProt Q9BX84), EC 2.7.11.1. Essential ion channel and serine/threonine-protein kinase. Crucial for magnesium homeostasis. Has an important role in epithelial magnesium transport and in the active magnesium absorption in the gut and kidney. Isoforms of the type M6-kinase lack the ion channel region
Transient receptor potential cation channel subfamily M member 7 (TRPM7, UniProt Q96QT4), EC 2.7.11.1. Essential ion channel and serine/threonine-protein kinase. Divalent cation channel permeable to calcium and magnesium. Has a central role in magnesium ion homeostasis and in the regulation of anoxic neuronal cell death. The kinase activity is essential for the channel function. May be involved in a fundamental process that adjusts plasma membrane divalent cation fluxes according to the metabolic state of the cell. Phosphorylates annexin A1 (ANXA1)